Organism: Homo sapiens

Steps, following the curated links (steps without a link are placed after those that make their inputs):

Step 1. RUNX2 binds SMAD1 in the nucleus
In response to BMP2 treatment, RUNX2 (presumably associated with CBFB) forms a complex with SMAD1 (Wang et al. 2006). Phosphorylation of SMAD1 in response to BMP signaling and formation of a heterotrimeric complex between phosphorylated SMAD1 and SMAD4 are prerequisites for SMAD1 retention in the nucleus (Qin et al. 2001, Xiao et al. 2001).
BMP2 signaling is implicated in promoting formation of a complex between RUNX2, SMAD1 and acetyltransferase EP300 (p300) and facilitating EP300-mediated acetylation of RUNX2, which activates RUNX2 transcriptional activity. This may involve ERK-mediated phosphorylation of RUNX2 and/or EP300 downstream of BMP2, but the exact mechanism has not been elucidated (Jun et al. 2010).
p-2S-SMAD1:p-2S-SMAD1:SMAD4 + RUNX2:CBFB => RUNX2:CBFB:p-2S-SMAD1:p-2S-SMAD1:SMAD4
Takes place in: nucleoplasm
Where:
  p-2S-SMAD1:p-2S-SMAD1:SMAD4 = complex of SMAD4, 2 p-S463,S465-SMAD1
  p-S463,S465-SMAD1: with O-phospho-L-serine at 463, O-phospho-L-serine at 465
  RUNX2:CBFB = complex of RUNX2, CBFB
  RUNX2 = any of RUNX2-P1, RUNX2-P2
  RUNX2:CBFB:p-2S-SMAD1:p-2S-SMAD1:SMAD4 = complex of p-2S-SMAD1:p-2S-SMAD1:SMAD4, RUNX2:CBFB
PMID: 17215250, 11779505, 11509558, 20851880
Follows, from another pathway: The phospho-R-Smad1/5/8:Co-Smad transfers to the nucleus; RUNX2 binds CBFB
Next: step 2

Step 2. RUNX2 and SMAD1 complex binds the SMAD6 gene promoter
The complex containing RUNX2 and SMAD1 activated downstream of BMP2 signaling, binds the promoter of the SMAD6 gene (Wang et al. 2007).
SMAD6 gene + RUNX2:CBFB:p-2S-SMAD1:p-2S-SMAD1:SMAD4 => RUNX2:CBFB:p-2S-SMAD1:p-2S-SMAD1:SMAD4:SMAD6 gene
Takes place in: nucleoplasm
Where:
  RUNX2:CBFB:p-2S-SMAD1:p-2S-SMAD1:SMAD4:SMAD6 gene = complex of SMAD6 gene, RUNX2:CBFB:p-2S-SMAD1:p-2S-SMAD1:SMAD4
PMID: 17215250
Next: step 3

Step 3. SMAD6 gene expression is stimulated by RUNX2 and SMAD1
Binding of the complex of RUNX2 and SMAD1 to the promoter of the SMAD6 gene positively regulates SMAD6 transcription (Wang et al. 2007).
SMAD6 gene [nucleoplasm] => SMAD6 [cytosol]
Activators (+): RUNX2:CBFB:p-2S-SMAD1:p-2S-SMAD1:SMAD4:SMAD6 gene [nucleoplasm] (active unit: RUNX2:CBFB:p-2S-SMAD1:p-2S-SMAD1:SMAD4)
PMID: 17215250

Step 4. RMB14 binds RUNX2
RBM14 (CoAA) binds RUNX2. This interaction involves the C-terminus of RBM14 and the Runt domain of RUNX2. It has not been examined whether RBM14 interacts with RUNX2 alone or in the context of the RUNX2:CBFB complex. Formation of the RUNX2:RBM14 complex prevents binding of RUNX2 to its target promoters and thus interferes with activation of RUNX2 target genes. RBM14 is frequently overexpressed in osteosarcoma (Li et al. 2009).
RUNX2 + RBM14 => RUNX2:RBM14
Takes place in: nucleoplasm
Where:
  RUNX2:RBM14 = complex of RUNX2, RBM14
PMID: 19585539
Follows, from another pathway: RUNX2 translocates to the nucleus

Participating genes (sub-pathways included) (31): ABL1, AR, BGLAP, CBFB, COL1A1, GLI2, GLI3, HDAC3, HDAC4, HDAC6, HES1, HEY1, HEY2, IHH, MAF, MAPK1, MAPK3, RB1, RBM14, RUNX2, SATB2, SMAD1, SMAD4, SMAD6, SP7, SRC, UCMA, WWTR1, YAP1, YES1, ZNF521

These steps make up the pathway: RUNX2 regulates bone development
Reactome R-HSA-8941326

Parent pathway: Transcriptional regulation by RUNX2
Child pathways:
- RUNX2 regulates osteoblast differentiation
- RUNX2 regulates chondrocyte maturation

RUNX2 is required for the development of both intramembraneous and endochondral bones through regulation of osteoblast differentiation and chondrocyte maturation, respectively. In its absence, intramembraneous ossification is blocked while endochondral ossification is arrested at the cartilaginous stage (Otto et al. 1997, Komori et al. 1997). In mice and humans, RUNX2 haploinsufficiency causes Cleidocranial dysplasia, a generalized bone disorder (Otto et al. 1997, Lee et al. 1997).
RUNX2 stimulates transcription of most of the genes constituting the bone extracellular matrix and of BGLAP gene, which encodes Osteocalcin, a bone-derived hormone controlling glucose metabolism, male fertility and cognition (Ducy et al. 1997).
RUNX2 promotes chondrocyte maturation by stimulating transcription of the IHH gene, encoding Indian hedgehog (Takeda et al. 2001, Yoshida et al. 2004).
In response to BMP2 signaling, RUNX2 forms a complex with SMAD1:SMAD4 heterotrimer in the nucleus and stimulates transcription of SMAD6 (Wang et al. 2007).
RBM14, a negative regulator of RUNX2 transcriptional activity, is frequently overexpressed in osteosarcoma (Li et al. 2009).
PMID: 9182764, 15107406, 19585539, 11230154, 9182762, 9207800, 9182763